Arsenic Trioxide (part 8 of 26)
Homo sapiens, Comparative Toxicogenomics Database, MeSH D000077237

- EVPL protein results in decreased susceptibility to Arsenic Trioxide (PMID 20707922)
- Arsenic Trioxide inhibits the reaction [4-aminophenylarsenoxide binds to EXOC5 protein] (PMID 26598702)
- Arsenic Trioxide inhibits the reaction [4-aminophenylarsenoxide binds to EXOSC5 protein] (PMID 26598702)
- Arsenic Trioxide inhibits the reaction [EZH2 protein binds to RELA protein] (PMID 30612216)
- EZH2 protein results in decreased susceptibility to Arsenic Trioxide (PMID 26592252)
- F12 protein results in decreased susceptibility to Arsenic Trioxide (PMID 20707922)
- F2RL1 protein results in decreased susceptibility to Arsenic Trioxide (PMID 20707922)
- Arsenic Trioxide inhibits the reaction [Tretinoin results in decreased expression of F3 mRNA] (PMID 10803529)
- Arsenic Trioxide inhibits the reaction [Tretinoin results in decreased expression of F3 protein] (PMID 10803529)
- Arsenic Trioxide results in decreased expression of and results in decreased activity of F3 protein (PMID 10803529)
- [Tretinoin co-treated with Arsenic Trioxide] results in decreased expression of F8 protein (PMID 15894607)
- FA2H protein results in decreased susceptibility to Arsenic Trioxide (PMID 20707922)
- FAS protein affects the reaction [Arsenic Trioxide results in increased expression of FADD protein] (PMID 34953944)
- Arsenic Trioxide inhibits the reaction [4-aminophenylarsenoxide binds to FAM9C protein] (PMID 26598702)
- [Arsenic Trioxide results in decreased activity of FANCD2 protein] which results in increased susceptibility to diepoxybutane (PMID 25092648)
- [Arsenic Trioxide results in decreased activity of FANCD2 protein] which results in increased susceptibility to Hydroxyurea (PMID 25092648)
- [Arsenic Trioxide results in decreased activity of FANCD2 protein] which results in increased susceptibility to Mitomycin (PMID 25092648)
- Acetylcysteine inhibits the reaction [Arsenic Trioxide results in increased expression of FAS protein] (PMID 15382040)
- [Arsenic Trioxide co-treated with Curcumin] results in increased expression of FAS protein (PMID 27430728)
- FAS protein affects the reaction [Arsenic Trioxide results in increased expression of FASLG protein] (PMID 34953944)
- FAS protein affects the reaction [Arsenic Trioxide results in increased expression of FAS protein] (PMID 34953944)
- FAS results in increased susceptibility to Arsenic Trioxide (PMID 12684647)
- NFKBIA protein inhibits the reaction [Arsenic Trioxide results in increased expression of FAS protein] (PMID 15382040)
- [sanguinarine co-treated with Arsenic Trioxide] results in increased expression of FAS mRNA (PMID 24345465)
- [Arsenic Trioxide co-treated with Curcumin] results in increased expression of FASLG protein (PMID 27430728)
- [Arsenic Trioxide co-treated with VS-5584] results in increased expression of FASLG mRNA (PMID 29574283)
- Arsenic Trioxide promotes the reaction [puerarin results in increased expression of FASLG protein] (PMID 20416161)
- Bortezomib promotes the reaction [Arsenic Trioxide results in increased activity of FASLG] (PMID 20471514)
- FOXO3 protein affects the reaction [Arsenic Trioxide results in increased expression of FASLG protein] (PMID 31421153)
- [sanguinarine co-treated with Arsenic Trioxide] results in increased expression of FASLG mRNA (PMID 24345465)
- [Arsenic Trioxide co-treated with Tretinoin] results in decreased expression of FASN mRNA (PMID 38179723)
- [Arsenic Trioxide co-treated with Ascorbic Acid] results in increased expression of FAT1 mRNA (PMID 25555879)
- [Arsenic Trioxide co-treated with Ascorbic Acid] results in increased expression of FBLN1 mRNA (PMID 25555879)
- [Tretinoin co-treated with Arsenic Trioxide] results in decreased expression of FBXO25 mRNA (PMID 15894607)
- [Arsenic Trioxide binds to PIN1 protein] affects the reaction [Arsenic Trioxide results in decreased expression of FBXW7 protein] (PMID 30093655)
- Arsenic Trioxide promotes the reaction [Tretinoin results in decreased expression of FBXW7 protein] (PMID 30093655)
- PIN1 protein affects the reaction [Arsenic Trioxide results in increased expression of FBXW7 protein] (PMID 30093655)
- Tretinoin promotes the reaction [Arsenic Trioxide results in decreased expression of FBXW7 protein] (PMID 30093655)
- [Arsenic Trioxide co-treated with nilotinib] affects the expression of FCER1G mRNA (PMID 28786057)
- 2-(2-amino-3-methoxyphenyl)-4H-1-benzopyran-4-one inhibits the reaction [Arsenic Trioxide inhibits the reaction [Sirolimus results in decreased expression of FCGR1A protein]] (PMID 25758096)
- Arsenic Trioxide inhibits the reaction [Sirolimus results in decreased expression of FCGR1A protein] (PMID 25758096)
- Arsenic Trioxide inhibits the reaction [4-aminophenylarsenoxide binds to FERD3L protein] (PMID 26598702)
- FERMT1 protein results in decreased susceptibility to Arsenic Trioxide (PMID 20707922)
- [Tretinoin co-treated with Arsenic Trioxide] results in increased expression of FERMT3 mRNA (PMID 15894607)
- Arsenic Trioxide inhibits the reaction [FGF2 protein results in increased phosphorylation of MAPK1 protein] (PMID 15723287)
- Arsenic Trioxide inhibits the reaction [FGF2 protein results in increased phosphorylation of MAPK3 protein] (PMID 15723287)
- Arsenic Trioxide promotes the reaction [PD 173074 results in decreased expression of FGFR1 protein] (PMID 27794399)
- FGFR1 protein results in decreased susceptibility to Arsenic Trioxide (PMID 27794399)
- PD 173074 promotes the reaction [Arsenic Trioxide results in decreased expression of FGFR1 protein] (PMID 27794399)
- Arsenic Trioxide inhibits the reaction [4-aminophenylarsenoxide binds to FGL1 protein] (PMID 26598702)
- [Arsenic Trioxide co-treated with Tretinoin] results in increased expression of FGR mRNA (PMID 38179723)
- Arsenic Trioxide inhibits the reaction [4-aminophenylarsenoxide binds to FKBP5 protein] (PMID 26598702)
- FLNB protein results in decreased susceptibility to Arsenic Trioxide (PMID 20707922)
- FLNC protein affects the reaction [Arsenic Trioxide results in increased cleavage of GSDME protein] (PMID 36801614)
- Arsenic Trioxide inhibits the reaction [bafilomycin A results in increased expression of FLT3 protein modified form] (PMID 32284743)
- Arsenic Trioxide promotes the reaction [SQSTM1 protein binds to FLT3 protein mutant form] (PMID 32284743)
- bafilomycin A inhibits the reaction [Arsenic Trioxide results in increased degradation of FLT3 protein mutant form] (PMID 32284743)
- [Arsenic Trioxide co-treated with apatinib] results in decreased expression of FN1 mRNA (PMID 39223679)
- Arsenic Trioxide inhibits the reaction [4-aminophenylarsenoxide binds to FNDC11 protein] (PMID 26598702)
- [Arsenic Trioxide co-treated with apatinib] results in increased expression of FNIP1 mRNA (PMID 39223679)
- Arsenic Trioxide promotes the reaction [nilotinib results in increased expression of FOS mRNA] (PMID 23883479)
- Arsenic Trioxide promotes the reaction [nilotinib results in increased expression of FOS protein] (PMID 23883479)
- Arsenic Trioxide results in increased expression of and results in increased phosphorylation of FOS protein (PMID 18822310)
- Atrazine promotes the reaction [Arsenic Trioxide results in increased expression of FOS mRNA] (PMID 11678611)
- U 0126 inhibits the reaction [Arsenic Trioxide results in increased expression of and results in increased phosphorylation of FOS protein] (PMID 18822310)
- U 0126 inhibits the reaction [Arsenic Trioxide results in increased expression of FOS mRNA] (PMID 18822310)
- U 0126 inhibits the reaction [Arsenic Trioxide results in increased expression of FOS protein] (PMID 25791921)
- [Arsenic Trioxide co-treated with Bortezomib] results in increased expression of FOXA1 mRNA (PMID 25913414)
- [Cisplatin co-treated with Arsenic Trioxide] results in decreased phosphorylation of FOXO1 protein (PMID 29944906)
- [Arsenic Trioxide co-treated with NVP-BKM120] results in increased expression of FOXO3 mRNA (PMID 31539632)
- Arsenic Trioxide results in increased expression of and results in decreased phosphorylation of and results in increased localization of FOXO3 protein (PMID 22988968)
- Arsenic Trioxide results in increased expression of and results in decreased phosphorylation of FOXO3 protein (PMID 31421153)
- Arsenic Trioxide results in increased expression of and results in increased localization of FOXO3 mRNA (PMID 22988968)
- benzyloxycarbonylleucyl-leucyl-leucine aldehyde inhibits the reaction [Arsenic Trioxide results in increased expression of FOXO3 protein] (PMID 31421153)
- [Cisplatin co-treated with Arsenic Trioxide] results in decreased phosphorylation of FOXO3 protein (PMID 29944906)
- FOXO3 protein affects the reaction [Arsenic Trioxide results in decreased expression of VEGFA protein] (PMID 31421153)
- TNF protein inhibits the reaction [Arsenic Trioxide results in increased expression of FOXO3 mRNA] (PMID 22988968)
- TNF protein inhibits the reaction [Arsenic Trioxide results in increased expression of FOXO3 protein] (PMID 22988968)
- [Arsenic Trioxide co-treated with NVP-BKM120] results in increased expression of FOXO4 mRNA (PMID 31539632)
- Arsenic Trioxide results in increased expression of and affects the localization of FOXP3 protein (PMID 34108876)
- Arsenic Trioxide inhibits the reaction [4-aminophenylarsenoxide binds to FSCN1 protein] (PMID 26598702)
- Arsenic Trioxide promotes the reaction [FSCN1 protein binds to NQO1 protein] (PMID 37424815)
- [Arsenic Trioxide results in decreased expression of MEG3 protein] promotes the reaction [NQO1 protein binds to FSCN1 protein] (PMID 37424815)
- MEG3 inhibits the reaction [Arsenic Trioxide results in increased expression of FSCN1 protein] (PMID 37424815)
- NQO1 promotes the reaction [Arsenic Trioxide results in increased expression of FSCN1 protein] (PMID 37424815)
- Arsenic Trioxide inhibits the reaction [4-aminophenylarsenoxide binds to FST protein] (PMID 26598702)
- [Tretinoin co-treated with Arsenic Trioxide] results in decreased expression of FSTL4 mRNA (PMID 15894607)
- Arsenic Trioxide inhibits the reaction [4-aminophenylarsenoxide binds to FTH1 protein] (PMID 26598702)
- FTH1 protein results in decreased susceptibility to Arsenic Trioxide (PMID 20707922)
- FTH1P1 protein results in decreased susceptibility to Arsenic Trioxide (PMID 20707922)
- [Tretinoin co-treated with Arsenic Trioxide] results in increased expression of FTL mRNA (PMID 15894607)
- FUBP1 protein results in increased susceptibility to Arsenic Trioxide (PMID 20707922)
- FUT3 protein results in decreased susceptibility to Arsenic Trioxide (PMID 20707922)
- [Tretinoin co-treated with Arsenic Trioxide] results in decreased expression of G3BP2 protein (PMID 15894607)
- Arsenic Trioxide inhibits the reaction [4-aminophenylarsenoxide binds to G6PD protein] (PMID 26598702)
- G6PD protein results in decreased susceptibility to Arsenic Trioxide (PMID 20707922)
- Atrazine promotes the reaction [Arsenic Trioxide results in increased expression of GADD45A mRNA] (PMID 11678611)
- Arsenic Trioxide inhibits the reaction [4-aminophenylarsenoxide binds to GALE protein] (PMID 26598702)
- Arsenic Trioxide inhibits the reaction [4-aminophenylarsenoxide binds to GALK1 protein] (PMID 26598702)
- Arsenic Trioxide inhibits the reaction [4-aminophenylarsenoxide binds to GALK2 protein] (PMID 26598702)
- [Tretinoin co-treated with Arsenic Trioxide] results in increased expression of GALM mRNA (PMID 15894607)
- Arsenic Trioxide inhibits the reaction [4-aminophenylarsenoxide binds to GAPDH protein] (PMID 26598702)
- Arsenic Trioxide promotes the reaction [Ascorbic Acid results in decreased expression of GAPDH mRNA] (PMID 38160894)
- [Ascorbic Acid co-treated with Arsenic Trioxide] results in decreased expression of GAPDH protein (PMID 38160894)
- Ascorbic Acid promotes the reaction [Arsenic Trioxide results in decreased expression of GAPDH mRNA] (PMID 38160894)
- Ascorbic Acid promotes the reaction [Arsenic Trioxide results in decreased expression of GAPDH protein] (PMID 38160894)
- Arsenic Trioxide inhibits the reaction [4-aminophenylarsenoxide binds to GART protein] (PMID 26598702)
- Arsenic Trioxide inhibits the reaction [4-aminophenylarsenoxide binds to GAS2 protein] (PMID 26598702)
- [Tretinoin co-treated with Arsenic Trioxide] results in increased expression of GAS7 mRNA (PMID 15894607)
- Arsenic Trioxide inhibits the reaction [4-aminophenylarsenoxide binds to GAS8-AS1 protein] (PMID 26598702)
- Arsenic Trioxide inhibits the reaction [GATA3 protein binds to IL13 promoter] (PMID 19080345)
- Arsenic Trioxide inhibits the reaction [GATA3 protein binds to KPNA2 protein] (PMID 19080345)
- Arsenic Trioxide inhibits the reaction [4-aminophenylarsenoxide binds to GBP5 protein] (PMID 26598702)
- Arsenic Trioxide inhibits the reaction [4-aminophenylarsenoxide binds to GCK protein] (PMID 26598702)
- [Arsenic Trioxide results in increased abundance of Arsenic] which results in increased expression of GCLC mRNA (PMID 33434570)
- [Arsenic Trioxide results in increased abundance of Arsenic] which results in increased expression of GCLC protein (PMID 33434570)
- GCLC protein results in decreased susceptibility to Arsenic Trioxide (PMID 20707922, 29549912)
- Acetylcysteine inhibits the reaction [Arsenic Trioxide results in increased expression of GCLM mRNA] (PMID 19350554)
- Arsenic Trioxide promotes the reaction [nilotinib results in increased expression of GCLM mRNA] (PMID 23883479)
- [Arsenic Trioxide results in increased abundance of Arsenic] which results in increased expression of GCLM mRNA (PMID 33434570)
- [Arsenic Trioxide results in increased abundance of Arsenic] which results in increased expression of GCLM protein (PMID 33434570)
- Ethionamide inhibits the reaction [Arsenic Trioxide results in increased expression of GCLM mRNA] (PMID 26708503)
- GCNT3 protein results in decreased susceptibility to Arsenic Trioxide (PMID 20707922)
- GDE1 protein results in decreased susceptibility to Arsenic Trioxide (PMID 20707922)
- Arsenic Trioxide inhibits the reaction [4-aminophenylarsenoxide binds to GDI1 protein] (PMID 26598702)
- Arsenic Trioxide inhibits the reaction [4-aminophenylarsenoxide binds to GDI2 protein] (PMID 26598702)
- Arsenic Trioxide inhibits the reaction [4-aminophenylarsenoxide binds to GFUS protein] (PMID 26598702)
- Arsenic Trioxide inhibits the reaction [4-aminophenylarsenoxide binds to GGA1 protein] (PMID 26598702)
- Arsenic Trioxide inhibits the reaction [4-aminophenylarsenoxide binds to GGA3 protein] (PMID 26598702)
- GH1 protein promotes the reaction [Arsenic Trioxide results in decreased activity of MMP9 protein] (PMID 23851143)
- GH1 protein promotes the reaction [Arsenic Trioxide results in decreased expression of MMP2 mRNA] (PMID 23851143)
- GH1 protein promotes the reaction [Arsenic Trioxide results in decreased expression of MMP9 mRNA] (PMID 23851143)
- GH1 protein promotes the reaction [Arsenic Trioxide results in decreased expression of PLAU mRNA] (PMID 23851143)
- GH1 protein promotes the reaction [Arsenic Trioxide results in decreased expression of PLAUR mRNA] (PMID 23851143)
- GH1 protein promotes the reaction [Arsenic Trioxide results in decreased expression of TERT mRNA] (PMID 23851143)
- GH1 protein promotes the reaction [Arsenic Trioxide results in increased expression of MYC mRNA] (PMID 23851143)
- GH1 protein promotes the reaction [Arsenic Trioxide results in increased expression of PMAIP1 mRNA] (PMID 23851143)
- GH1 protein promotes the reaction [Arsenic Trioxide results in increased expression of TP53 mRNA] (PMID 23851143)
- GH1 protein results in increased susceptibility to Arsenic Trioxide (PMID 23851143)
- GIPC1 protein results in decreased susceptibility to Arsenic Trioxide (PMID 20707922)
- acetylleucyl-leucyl-norleucinal inhibits the reaction [Arsenic Trioxide results in decreased expression of GJA1 mRNA] (PMID 17559834)
- leupeptin inhibits the reaction [Arsenic Trioxide results in decreased expression of GJA1 mRNA] (PMID 17559834)
- GJB3 protein results in decreased susceptibility to Arsenic Trioxide (PMID 20707922)
- Arsenic Trioxide inhibits the reaction [4-aminophenylarsenoxide binds to GKN1 protein] (PMID 26598702)
- pyrazolanthrone inhibits the reaction [Arsenic Trioxide results in increased activity of GLB1 protein] (PMID 31734849)
- pyrazolanthrone promotes the reaction [SB 203580 inhibits the reaction [Arsenic Trioxide results in increased activity of GLB1 protein]] (PMID 31734849)
- SB 203580 inhibits the reaction [Arsenic Trioxide results in increased activity of GLB1 protein] (PMID 31734849)
- SB 203580 promotes the reaction [pyrazolanthrone inhibits the reaction [Arsenic Trioxide results in increased activity of GLB1 protein]] (PMID 31734849)
- Arsenic Trioxide inhibits the reaction [pralsetinib results in increased expression of GLI1 protein] (PMID 37301138)
- GLI1 protein results in increased susceptibility to Arsenic Trioxide (PMID 21183792)
- GLI2 protein results in decreased susceptibility to Arsenic Trioxide (PMID 20707922)
- GLI2 protein results in increased susceptibility to Arsenic Trioxide (PMID 21183792)
- Arsenic Trioxide promotes the reaction [GLI3 protein binds to KIT promoter] (PMID 27793025)
- Arsenic Trioxide promotes the reaction [[GLI3 protein binds to KIT promoter] which results in decreased expression of KIT mRNA] (PMID 27793025)
- GLS protein results in decreased susceptibility to Arsenic Trioxide (PMID 24276018)
- GLS2 protein affects the susceptibility to Arsenic Trioxide (PMID 24276018)
- Arsenic Trioxide inhibits the reaction [4-aminophenylarsenoxide binds to GLTP protein] (PMID 26598702)
- Arsenic Trioxide inhibits the reaction [4-aminophenylarsenoxide binds to GLUL protein] (PMID 26598702)
- [Tretinoin co-treated with Arsenic Trioxide] results in increased expression of GLUL mRNA (PMID 15894607)
- Arsenic Trioxide inhibits the reaction [4-aminophenylarsenoxide binds to GMPS protein] (PMID 26598702)
- Arsenic Trioxide inhibits the reaction [4-aminophenylarsenoxide binds to GOLPH3 protein] (PMID 26598702)
- Arsenic Trioxide inhibits the reaction [4-aminophenylarsenoxide binds to GOPC protein] (PMID 26598702)
- Arsenic Trioxide inhibits the reaction [4-aminophenylarsenoxide binds to GPD1 protein] (PMID 26598702)
- Arsenic Trioxide inhibits the reaction [4-aminophenylarsenoxide binds to GPKOW protein] (PMID 26598702)
- [Arsenic Trioxide co-treated with Ascorbic Acid] results in decreased expression of GPN1 mRNA (PMID 25555879)
- Arsenic Trioxide inhibits the reaction [4-aminophenylarsenoxide binds to GPR119 protein] (PMID 26598702)
- GPRC5A protein results in decreased susceptibility to Arsenic Trioxide (PMID 20707922)
- Docosahexaenoic Acids inhibits the reaction [Arsenic Trioxide results in increased activity of GPT protein] (PMID 29751151)
- [Arsenic Trioxide co-treated with apatinib] results in increased expression of GRB10 mRNA (PMID 39223679)
- [Arsenic Trioxide co-treated with apatinib] results in increased expression of GRB10 protein (PMID 39223679)
- GRB10 mRNA affects the susceptibility to Arsenic Trioxide (PMID 23911876)
- GRB10 protein promotes the reaction [[Arsenic Trioxide co-treated with apatinib] results in decreased expression of MYC protein] (PMID 39223679)
- GRB10 protein promotes the reaction [[Arsenic Trioxide co-treated with apatinib] results in decreased phosphorylation of GSK3B protein] (PMID 39223679)
- GRB10 protein promotes the reaction [[Arsenic Trioxide co-treated with apatinib] results in decreased phosphorylation of MTOR protein] (PMID 39223679)
- GRB10 protein promotes the reaction [[Arsenic Trioxide co-treated with apatinib] results in increased cleavage of PARP1 protein] (PMID 39223679)
- GRB7 protein results in decreased susceptibility to Arsenic Trioxide (PMID 20707922)
- afimoxifene inhibits the reaction [Arsenic Trioxide results in increased expression of GREB1 mRNA] (PMID 22558281)
- Fulvestrant inhibits the reaction [Arsenic Trioxide results in increased expression of GREB1 mRNA] (PMID 22558281)
- S-Adenosylmethionine inhibits the reaction [Arsenic Trioxide results in increased expression of GREB1 mRNA] (PMID 22558281)
- [Arsenic Trioxide co-treated with Ascorbic Acid] results in increased expression of GRN mRNA (PMID 25555879)
- Arsenic Trioxide inhibits the reaction [4-aminophenylarsenoxide binds to GSC protein] (PMID 26598702)
- Arsenic Trioxide inhibits the reaction [4-aminophenylarsenoxide binds to GSDMC protein] (PMID 26598702)
- Acetylcysteine inhibits the reaction [Arsenic Trioxide results in increased cleavage of GSDME protein] (PMID 36801614)
- 3-methyladenine inhibits the reaction [Arsenic Trioxide results in increased phosphorylation of GSK3B protein] (PMID 30362509)
- Acetylcysteine inhibits the reaction [Arsenic Trioxide results in increased phosphorylation of GSK3B protein] (PMID 25246272)
- [Arsenic Trioxide co-treated with apatinib] results in decreased phosphorylation of GSK3B protein (PMID 39223679)
- Arsenic Trioxide inhibits the reaction [INS protein results in increased phosphorylation of GSK3B protein] (PMID 35226250)
- Arsenic Trioxide inhibits the reaction [Sorafenib results in increased phosphorylation of GSK3B protein] (PMID 25416439)
- Arsenic Trioxide results in increased phosphorylation of and results in increased activity of GSK3B protein (PMID 23949314)
- Deoxyglucose inhibits the reaction [Arsenic Trioxide results in increased phosphorylation of GSK3B protein] (PMID 25246272)
- GSK3B protein affects the susceptibility to Arsenic Trioxide (PMID 21278055)
- IGF2BP2 protein promotes the reaction [Arsenic Trioxide inhibits the reaction [INS protein results in increased phosphorylation of GSK3B protein]] (PMID 35226250)
- METTL14 protein promotes the reaction [Arsenic Trioxide inhibits the reaction [INS protein results in increased phosphorylation of GSK3B protein]] (PMID 35226250)
- N-(1,2,3,5,6,7-hexahydro-S-indacen-4-ylcarbamoyl)-4-(2-hydroxy-2-propanyl)-2-furansulfonamide inhibits the reaction [Arsenic Trioxide inhibits the reaction [INS protein results in increased phosphorylation of GSK3B protein]] (PMID 35226250)
- N-(4-methoxybenzyl)-N'-(5-nitro-1,3-thiazol-2-yl)urea inhibits the reaction [Arsenic Trioxide results in decreased phosphorylation of GSK3B protein] (PMID 32305283)
- Palmitic Acid inhibits the reaction [Arsenic Trioxide results in increased phosphorylation of GSK3B protein] (PMID 30362509)
- Rosiglitazone inhibits the reaction [Arsenic Trioxide results in increased phosphorylation of GSK3B protein] (PMID 30362509)
- Sorafenib inhibits the reaction [Arsenic Trioxide results in decreased phosphorylation of GSK3B protein] (PMID 25416439)
- Taurine inhibits the reaction [Arsenic Trioxide results in increased phosphorylation of GSK3B protein] (PMID 30362509)
- U 0126 inhibits the reaction [Arsenic Trioxide results in increased phosphorylation of GSK3B protein] (PMID 21278055)
- Arsenic Trioxide inhibits the reaction [4-aminophenylarsenoxide binds to GSN protein] (PMID 26598702)
- [Arsenic Trioxide results in increased abundance of Arsenic] which results in increased expression of GSR mRNA (PMID 33434570)
- [Arsenic Trioxide results in increased abundance of Arsenic] which results in increased expression of GSR protein (PMID 33434570)
- GSR protein results in decreased susceptibility to Arsenic Trioxide (PMID 20707922)
- [ruxolitinib co-treated with Arsenic Trioxide] results in decreased expression of GSR mRNA (PMID 30012499)
- Atrazine promotes the reaction [Arsenic Trioxide results in increased expression of GSTA1 mRNA] (PMID 11678611)
- GSTM1 protein results in decreased susceptibility to Arsenic Trioxide (PMID 20067466)
- Arsenic Trioxide inhibits the reaction [4-aminophenylarsenoxide binds to GSTM5 protein] (PMID 26598702)
- [Arsenic Trioxide results in increased abundance of Arsenic] which results in increased expression of GSTO1 mRNA (PMID 33434570)
- [Arsenic Trioxide results in increased abundance of Arsenic] which results in increased expression of GSTO2 mRNA (PMID 33434570)
- Arsenic Trioxide promotes the reaction [Decitabine results in increased expression of GSTP1 mRNA] (PMID 16613325)
- [Arsenic Trioxide results in decreased methylation of GSTP1 promoter] which results in increased expression of GSTP1 mRNA (PMID 16613325, 16613325)
- Arsenic Trioxide results in increased expression of and affects the localization of GSTP1 protein (PMID 16613325)
- Decitabine promotes the reaction [Arsenic Trioxide results in increased expression of GSTP1 mRNA] (PMID 16613325)
- GSTP1 mutant form promotes the reaction [[Arsenic Trioxide co-treated with Ethacrynic Acid] results in increased cleavage of PARP1 protein] (PMID 23082001)
- GSTP1 protein results in decreased susceptibility to Arsenic Trioxide (PMID 15231573)
- GSTP1 protein results in decreased susceptibility to [Arsenic Trioxide co-treated with Ethacrynic Acid] (PMID 23082001)
- Arsenic Trioxide inhibits the reaction [4-aminophenylarsenoxide binds to GSTZ1 protein] (PMID 26598702)
- GULP1 protein results in decreased susceptibility to Arsenic Trioxide (PMID 20707922)
- 3-methyladenine inhibits the reaction [Arsenic Trioxide results in decreased phosphorylation of GYS1 protein] (PMID 30362509)
- Palmitic Acid inhibits the reaction [Arsenic Trioxide results in decreased phosphorylation of GYS1 protein] (PMID 30362509)
- Rosiglitazone inhibits the reaction [Arsenic Trioxide results in decreased phosphorylation of GYS1 protein] (PMID 30362509)
- Taurine inhibits the reaction [Arsenic Trioxide results in decreased phosphorylation of GYS1 protein] (PMID 30362509)
- [Tretinoin co-treated with Arsenic Trioxide] results in decreased expression of H1-2 mRNA (PMID 15894607)
- [Tretinoin co-treated with Arsenic Trioxide] results in decreased expression of H2AC17 mRNA (PMID 15894607)
- [Arsenic Trioxide co-treated with ruxolitinib] results in increased phosphorylation of H2AX protein (PMID 30012499)
- [Arsenic Trioxide co-treated with Sulindac] results in increased phosphorylation of H2AX protein (PMID 18636201)
- Arsenic Trioxide inhibits the reaction [SHH protein inhibits the reaction [Cisplatin results in increased phosphorylation of H2AX protein]] (PMID 23861973)
- MUS81 protein mutant form inhibits the reaction [Arsenic Trioxide results in increased expression of H2AX protein modified form] (PMID 28318385)
- [Arsenic Trioxide co-treated with Ascorbic Acid] results in decreased expression of H2BC5 mRNA (PMID 25555879)
- Arsenic Trioxide results in increased phosphorylation of and results in increased acetylation of H3-4 protein (PMID 12388546)
- Arsenic Trioxide inhibits the reaction [4-aminophenylarsenoxide binds to HACL1 protein] (PMID 26598702)
- Arsenic Trioxide inhibits the reaction [4-aminophenylarsenoxide binds to HAGH protein] (PMID 26598702)
- Arsenic Trioxide inhibits the reaction [4-aminophenylarsenoxide binds to HARS1 protein] (PMID 26598702)
- Arsenic Trioxide inhibits the reaction [4-aminophenylarsenoxide binds to HARS2 protein] (PMID 26598702)
- [Arsenic Trioxide co-treated with Ascorbic Acid] results in increased expression of HCFC1 mRNA (PMID 25555879)
- [Arsenic Trioxide results in increased phosphorylation of JUN protein] which binds to HDAC1 protein (PMID 20074581)
- [Valproic Acid co-treated with Arsenic Trioxide] results in decreased expression of HDAC1 mRNA (PMID 25815518)
- HDHD3 protein results in decreased susceptibility to Arsenic Trioxide (PMID 20707922)
- Arsenic Trioxide inhibits the reaction [4-aminophenylarsenoxide binds to HENMT1 protein] (PMID 26598702)
- Arsenic Trioxide inhibits the reaction [PROM1 protein results in increased expression of HES1 mRNA] (PMID 23832679)
- HFE protein results in decreased susceptibility to Arsenic Trioxide (PMID 20707922)
- Arsenic Trioxide promotes the reaction [cobaltous chloride results in increased expression of HIF1A protein] (PMID 16330433)
- Arsenic Trioxide promotes the reaction [Deferoxamine results in increased expression of HIF1A protein] (PMID 16330433)
- [Oxygen deficiency co-treated with Arsenic Trioxide] results in increased expression of HIF1A protein (PMID 19825857)
- HIP1R protein results in decreased susceptibility to Arsenic Trioxide (PMID 20707922)
- Arsenic Trioxide inhibits the reaction [4-aminophenylarsenoxide binds to HK1 protein] (PMID 26598702)
- Arsenic Trioxide promotes the reaction [Ascorbic Acid results in decreased expression of HK1 mRNA] (PMID 38160894)
- Arsenic Trioxide promotes the reaction [Ascorbic Acid results in decreased expression of HK1 protein] (PMID 38160894)
- [Ascorbic Acid co-treated with Arsenic Trioxide] results in decreased expression of HK1 protein (PMID 38160894)
- Ascorbic Acid promotes the reaction [Arsenic Trioxide results in decreased expression of HK1 mRNA] (PMID 38160894)
- Ascorbic Acid promotes the reaction [Arsenic Trioxide results in decreased expression of HK1 protein] (PMID 38160894)
- Arsenic Trioxide inhibits the reaction [4-aminophenylarsenoxide binds to HK2 protein] (PMID 26598702)
- HMGB1 protein results in decreased susceptibility to Arsenic Trioxide (PMID 27807322)
- HMGN2 protein results in increased susceptibility to Arsenic Trioxide (PMID 20707922)
- 2-(2-amino-3-methoxyphenyl)-4H-1-benzopyran-4-one inhibits the reaction [Arsenic Trioxide results in increased expression of HMOX1 protein] (PMID 24934751)
- 2-(2-amino-3-methoxyphenyl)-4H-1-benzopyran-4-one inhibits the reaction [Sulindac promotes the reaction [Arsenic Trioxide results in increased expression of HMOX1 protein]] (PMID 18636201)
